BioModels BIOMD0000000799: Cucuianu2010 - A hypothetical-mathematical model of acute myeloid leukaemia pathogenesis

Publication: doi:10.1080/17486700902973751
Annotated as: NCIT:C3171

This is a simple mathematical model describing the growth and removal of normal and leukemic haematopoietic stem cell populations and the role of these cellular processes in generating monoclonal leukemic patterns.
Publication: A hypothetical-mathematical model of acute myeloid leukaemia pathogenesis | Cucuianu, A., Precup, R. | Computational and Mathematical Methods in Medicine , 1/ 2010 , Volume 2010 , pages: 49-65 , DOI: 10.1080/17486700902973751

Compartments: compartment (size 1) BTO:0000141

Species
- x_Normal_Hematopoietic_Stem_Cell: initial 4.5; CL:0000037; BTO:0000141
- y_Leukemic_Cell: initial 1.5; BTO:0004178; BTO:0000141

Reactions
1. Normal_Cells_Growth: (nothing) => x_Normal_Hematopoietic_Stem_Cell
   modifier: y_Leukemic_Cell (lowers the rate)
   rate = compartment * Function_for_Normal_Cells_Growth(a, x_Normal_Hematopoietic_Stem_Cell, b, y_Leukemic_Cell)
   GO:0071425
2. Normal_Cells_Removal: x_Normal_Hematopoietic_Stem_Cell => (nothing)
   rate = compartment * c * x_Normal_Hematopoietic_Stem_Cell
   GO:0035701
3. Leukemic_Cells_Growth: (nothing) => y_Leukemic_Cell
   modifier: x_Normal_Hematopoietic_Stem_Cell (lowers the rate)
   rate = compartment * Function_for_Leukemic_Cells_Growth(A, y_Leukemic_Cell, B, x_Normal_Hematopoietic_Stem_Cell)
   GO:0071425
4. Leukemic_Cells_Removal: y_Leukemic_Cell => (nothing)
   rate = compartment * C * y_Leukemic_Cell
   GO:0035701

Functions
- Function_for_Normal_Cells_Growth(a, x, b, y) = a * x / (1 + b * (x + y))
- Function_for_Leukemic_Cells_Growth(A, y, B, x) = A * y / (1 + B * (x + y))

Parameters
a = 0.3; b = 0.5; c = 0.1; A = 0.3; B = 0.5; C = 0.1